MNXR146350: Ribonucleoside-Diphosphate Reductase

Reaction: UTP + Thioredoxin = dUTP + thioredoxin disulfide + H2O
Not balanced or not checked.
EC numbers: 1.17.4.2 (ribonucleoside-triphosphate reductase (thioredoxin))

The same reaction in each source database:
- BiGG RE0456N (Ribonucleoside-Diphosphate Reductase): H2O H2O + Oxidized thioredoxin + DUTP C9H11N2O14P3 = Reduced thioredoxin + UTP C9H11N2O15P3
- BiGG RNTR4 (Ribonucleoside triphosphate reductase UTP): DUTP C9H11N2O14P3 + H2O H2O + Oxidized thioredoxin = Reduced thioredoxin + UTP C9H11N2O15P3
